One subsystem of Published model iCR744, a genome-scale metabolic model of an organism that the file does not name: 4 reactions and 4 genes.
The model file names no subsystems; reactions are grouped by the subsystem or pathway that their identifiers have in BiGG, VMH, KEGG or MetaCyc, so a group may be only a fragment of its pathway.

1. Cyanate aminohydrolase, EC 4.2.1.104
   cynt + 3 h + hco3 => 2 co2 + nh4  (cytoplasm)
   Genes: Rfer_3739

2. 2-nitropropane dioxygenase, EC 1.13.11.32, 1.13.12.16
   2 n2ppn + o2 => 2 acetone + 2 h + 2 no2  (cytoplasm)
   Genes: Rfer_1334

3. nitrite reductase (NADH)
   4 h + 3 nadh + no2 => h2o + 3 nad + nh4oh  (cytoplasm)
   Genes: Rfer_2558 or Rfer_2557

4. nitrite reductase (NADPH), EC 1.7.1.4
   4 h + 3 nadph + no2 => h2o + 3 nadp + nh4oh  (cytoplasm)
   Genes: Rfer_2558 or Rfer_2557

Genes: Rfer_2558, Rfer_2557, Rfer_3739, Rfer_1334

Subsystem: Nitrogen metabolism